(2E,6E)-farnesyl-diphosphate diphosphate-lyase (caryophyllene-forming)
KEGG reaction R08541

## Equation
trans,trans-Farnesyl diphosphate <=> beta-Caryophyllene + Diphosphate

## Compounds
* Diphosphate (C00013, H4P2O7)
* trans,trans-Farnesyl diphosphate (C00448, C15H28O7P2)
* beta-Caryophyllene (C09629, C15H24)

## Substrate-product pairs
* trans,trans-Farnesyl diphosphate / beta-Caryophyllene (RC02179)

## Pathways
* Sesquiterpenoid and triterpenoid biosynthesis (map00909)
* Metabolic pathways (map01100)
* Biosynthesis of secondary metabolites (map01110)

## Enzymes
* (-)-beta-caryophyllene synthase (EC 4.2.3.57)

## Orthologs
* alpha-humulene/beta-caryophyllene synthase (TPS21, K14184): Arabidopsis TPS21
* beta-caryophyllene synthase (QHS1, K15808)

## Cross-references
* RHEA: 28297
